Data on one enzyme class from the literature (BRENDA)
Reaction: + 2 ferrocytochrome b5 + + 2 H+ = + 2 ferricytochrome b5 + 2 H2O

Chen, M.; Thelen, J. ACYL-LIPID DESATURASE2 is required for chilling and freezing tolerance in Arabidopsis (2013), Plant Cell, 25, 1430-1444 .
Organisms: Arabidopsis thaliana
Function: malfunction (ads2 mutant plants appear similar to the wild type under standard growth conditions but display a dwarf and sterile phenotype when grown at 6°C and also show increased sensitivity to freezing temperature. Fatty acid composition analysis demonstrates that ads2 mutant plants at 6°C have reduced levels of 16:1, 16:2, 16:3, and 18:3 and higher levels of 16:0 and 18:0 fatty acids compared with the wild type. Lipid profiling reveals that 34C species of phosphatidylglycerol (PG) and monogalactosyl diacylglycerol (MGDG) content in ads2 mutants were lower and phosphatidic acid, phosphatidylinositol, phosphatidylethanolamine, phosphatidylcholine, lyso-phosphatidylcholine, and phosphatidylserine are higher than the wild type); metabolism (ADS2 is essential to adjust the acyl composition of organelle membrane lipid composition in response to cold stress)
Localisation: endoplasmic reticulum (localized primarily to the endoplasmic reticulum, although signal is also confirmed in Golgi apparatus and plastids); Golgi apparatus (localized primarily to the endoplasmic reticulum, although signal is also confirmed in Golgi apparatus and plastids); plastid (localized primarily to the endoplasmic reticulum, although signal is also confirmed in Golgi apparatus and plastids)

Fukuchi-Mizutani, M.; Tasaka, Y.; Tanaka, Y.; Ashikari, T.; Kusumi, T.; Murata, N. Characterization of DELTA9 acyl-lipid desaturase homologues from Arabidopsis thaliana (1998), Plant Cell Physiol., 39, 247-253 .
Organisms: Arabidopsis thaliana
Substrates and products: 1-hexacosanoyl-2-acyl-[phosphoglycerolipid] + 2 ferrocytochrome b5 + O2 + 2 H+ -> 1-[(17Z)-hexacos-17-enoyl]-2-acyl-[phosphoglycerolipid] + 2 ferricytochrome b5 + 2 H2O; 1-tetracosanoyl-2-acyl-[phosphoglycerolipid] + 2 ferrocytochrome b5 + O2 + 2 H+ -> 1-[(15Z)-tetracos-15-enoyl]-2-acyl-[phosphoglycerolipid] + 2 ferricytochrome b5 + 2 H2O
Expression: up-regulated (cold temperature upregulates the ADS2 expression. Level of the ADS2 transcript is transiently increased more than 3fold within 8 h after transfer to 10°C, and gradually decreased afterward. After 2 weeks of the cold treatment, the level of the ADS2 transcript returns to approximately the same level as that of plants grown at 22°C. The change in temperature, but not the absolute temperature, is the trigger for the enhancement of the expression)
Source tissue: flower (high expression); inflorescence meristem; leaf; root (high expression); seedpod
Subunits: x * 36100, calculated from sequence
pI: 9.59 (calculated from sequence)

Smith, M.; Dauk, M.; Ramadan, H.; Yang, H.; Seamons, L.; Haslam, R.; Beaudoin, F.; Ramirez-Erosa, I.; Forseille, L. Involvement of Arabidopsis acyl-coenzyme A desaturase-like2 (At2g31360) in the biosynthesis of the very-long-chain monounsaturated fatty acid components of membrane lipids (2013), Plant Physiol., 161, 81-96 .
Organisms: Arabidopsis thaliana
Function: malfunction (plants deficient in AtADS2 expression show no obvious phenotype when grown under normal growing conditions, but show an almost complete loss of phosphatidylethanolamine (42:4), phosphatidylserine(42:4), dihydroxy-monohexosylceramide(42:2)-2, trihydroxyonohexosylceramide(42:2)-3, and trihydroxy-glycosylinositolphosphoceramide(42:2)-3, lipid species that contain the VLCFA 24:1(n-9), and trihydroxyglycosylinositolphosphoceramide(44:2)-3, a lipid containing 26:1(n-9). Acyl-CoA profiling of these plants revealed a major reduction in 24:1-CoA and a small reduction in 26:1-CoA); metabolism (the enzyme is involved in the synthesis of the 24:1(n-9) and 26:1(n-9) components (X:Y, where X is chain length and Y is number of double bonds) of seed lipids, sphingolipids, and the membrane phospholipids phosphatidylserine, and phosphatidylethanolamine. Overexpression of AtADS2 results in a substantial increase in the percentage of glycerolipid and sphingolipids species containing 24:1 and a dramatic increase in the percentage of very-long-chain monounsaturated fatty acids in the acyl-CoA pool)
Localisation: endoplasmic reticulum (the enzyme is a component of the ER membrane system)
Cloning: expression in Nicotiana benthamiana

Enzyme: EC 1.14.19.75: very-long-chain acyl-lipid omega-9 desaturase.
Synonyms: ACYL-LIPID DESATURASE2, ADS2, At2g31360, AtADS2
Chen 2013, Protein: ADS2 (Q9SID2)
Chen 2013, Names used: ACYL-LIPID DESATURASE2; ADS2
Fukuchi-Mizutani 1998, Protein: ADS2 (Q9SID2)
Fukuchi-Mizutani 1998, Names used: ADS2
Smith 2013, Protein: ADS2 (Q9SID2)
Smith 2013, Names used: At2g31360; AtADS2